Pathway figure: Classical and non-canonical NFKB pathways
Paper: Cell penetrating peptide inhibitors of Nuclear Factor-kappa B. J. S. Orange, et al. Cell Mol Life Sci. ;65(22):3564-3591. PMC2975941, F2
Candidate Homo sapiens genes, from OCR of the figure and alias matching: LTBR, CD40, BCR, TRAF3, RELB

Caption: The classical and non-canonical NF-κB pathways. The classical pathway (left) is activated by many stimuli including the proinflammatory cytokines IL-1 and TNF, antigen receptor (TCR, BCR) ligation and signaling from the TLRs. This pathway requires NEMO, and for most stimuli IKKβ is the critical kinase that phosphorylates the IκB proteins, leading to their ubiquitin-dependent proteasomal degradation. The free classical NF-κB complexes (typified by p50 :p65) then migrate to the nucleus to regulate the expression of genes involved in responses including immunity, inflammation and cell survival. The non-canonical pathway (right) is activated by a subset of signals including ligation of LTβR, CD40 and BAFF-R, and requires NIK-dependent IKKα activation. It has not yet been formally established whether the IKKα that functions in the non-canonical pathway exists in a separate complex containing only IKKα (as depicted here and in most models), or if it is the IKKα within the IKKα-IKKβ-NEMO holocomplex that is the effector kinase of non-canonical signaling. Activated IKKα phosphorylates the COOH-terminus of p100 complexed with RelB leading to its processing to p52 to generate p52:RelB complexes. This pathway regulates the expression of chemokine and cytokine genes involved in lymphoid organogenesis and B cell maturation. The molecular interactions and the many signaling events that occur up- and downstream of classical and non-canonical NF-κB activation are discussed in detail in several recent reviews [, – ]. In addition, the website maintained by Dr. Thomas Gilmore’s group (www.nf-kb.org) is an excellent resource for all aspects of NF-κB biology.
